# SdhR regulon

Organism: Burkholderia cepacia AMMD
Source: RegPrecise 3
Regulator type: Transcription factor
Size: 12 genes in 5 operons
Method: comparative genomics reconstruction; positions are relative to the first gene's start codon

Regulated operons:
- aceA. Site: TCTTATGTCTTATATAAGAGTTGGTC at -135 (score 6). Genes: aceA (Bamb_3879): Isocitrate lyase (EC 4.1.3.1).
- icd. Site: TCATCTGTCTTATATAAGACATAAGG at -184 (score 7.1). Genes: icd (Bamb_2572): Isocitrate dehydrogenase [NADP] (EC 1.1.1.42).
- acnB. Site: CCCCAACTCTTATATAAGACATAAGA at -150 (score 6). Genes: acnB (Bamb_5692): Aconitate hydratase 2 (EC 4.2.1.3).
- sdhR-sdhC-sdhD-sdhA-sdhB-COG2938-gltA. Site: TCATATGTCTTATATAAGACAGATGT at -69 (score 7.4). Genes: sdhR (Bamb_3310): Transcriptional regulator of TCA cycle, GntR family; sdhC (Bamb_3311): Succinate dehydrogenase cytochrome b-556 subunit; sdhD (Bamb_3312): Succinate dehydrogenase hydrophobic membrane anchor protein; sdhA (Bamb_3313): Succinate dehydrogenase flavoprotein subunit (EC 1.3.99.1); sdhB (Bamb_3314): Succinate dehydrogenase iron-sulfur protein (EC 1.3.99.1); COG2938 (Bamb_3315): succinate dehydrogenase iron-sulfur subunit; gltA (Bamb_3316): Citrate synthase (si) (EC 2.3.3.1).
- mdh-citE. Site: ACATCTGTCTTATATAAGACATATGA at -245 (score 7.4). Genes: mdh (Bamb_3309): Malate dehydrogenase (EC 1.1.1.37); citE (Bamb_3308): Citrate lyase beta chain (EC 4.1.3.6).

Biological process: Tricarboxylic acid cycle
Regulator family: GntR/Others
Regulator locus tag: Bamb_3310
Regulog: SdhR - Burkholderia
